Category: Other_transporters;VAMP
Organism: Homo sapiens
Source: Almen2009, classes

Members (5):
VAMP1, VAMP4, VAMP5, VAMP7, VAMP8